Automatic matches of the figure's words to Homo sapiens gene names (unchecked): AMT, SHMT2, SARDH, DMGDH, DHFR, FTCD, ATIC, MTHFS, GART, MTHFR, MTR, TYMS, GNMT, BHMT2, GLDC, AHCY, CBS, CTH, VDR, TRPM7, TRPV6, SLC26A3, S100G, STEAP1, HEPH, FTH1, ATP7B, MB, TP53, GLS

Caption: The upstream and downstream relationships of differential metabolites and differential genes in the co-enriched pathway regulatory network
Paper: Combined analysis of metabolomics and transcriptomics reveals new indicators for the diagnosis and prognosis of colorectal cancer. Manman Guo, et al. Contemp Oncol (Pozn). 2026 Mar 24;30(1). PMC13137426, F4
Pathway figure: Combined analysis of metabolomics and transcriptomics reveals new indicators for the diagnosis and prognosis of colorectal cancer
